Type: synthetic organic

Targets:
phosphatidylinositol-4,5-bisphosphate 3-kinase catalytic subunit alpha [PIK3CA] (inhibitor, inhibition; pIC50 8.4; human; PMID 22357447)
phosphatidylinositol-4,5-bisphosphate 3-kinase catalytic subunit beta [PIK3CB] (inhibitor, inhibition; pIC50 7.2; human; PMID 22357447)
phosphatidylinositol-4,5-bisphosphate 3-kinase catalytic subunit gamma [PIK3CG] (inhibitor, inhibition; pIC50 7.4; human; PMID 22357447)

Ligand: BGT-226